Curated lipid reactions of one Mus musculus enzyme (SwissLipids):

- H2O + 1-O-alkyl-2-acetyl-sn-glycero-3-phosphocholine => 1-O-alkyl-sn-glycero-3-phosphocholine + H+ + acetate [RHEA:17778]

The entry described above is Lcat (Phosphatidylcholine-sterol acyltransferase, P16301), Mus musculus.